# SOCS3 (suppressor of cytokine signaling 3)

Organism: Homo sapiens
Source: PhosphoSitePlus regulatory sites

Modified sites with a known effect (3):
- K6 ubiquitylation: __MVTHSkFPAAGMS | function: protein degradation | PMID 12459551
- Y204 phosphorylation: VNGHLDSyEKVTQLP | function: protein degradation; molecular association, regulation | process: transcription, altered | protein binding: TCEB1 (disrupted) | PMID 12783885; 16352613
- Y221 phosphorylation: IREFLDQyDAPL___ | function: protein degradation; molecular association, regulation | process: transcription, altered | protein binding: NCK1 (induced); CRK (induced); TCEB1 (disrupted) | PMID 12783885; 15173187; 16352613

Protein type: Inhibitor
UniProt: O14543
